Cobalamin regulon
Clostridium hiranonis DSM 13275, RegPrecise 3

Biological process: Cobalamin biosynthesis
Effector: Adenosylcobalamin
Regulator family: RF00174
Regulog: Cobalamin - Clostridiaceae
Regulator type: RNA regulatory element
Size: 4 genes in 1 operons
Method: comparative genomics reconstruction; positions are relative to the first gene's start codon

Regulated operons:
- cbiM-cbiN-cbiQ-cbiO. Element: GAATATAAATAGTTT... at -403 (score 101.9). Genes: cbiM (CLOHIR_01689): Substrate-specific component CbiM of cobalt ECF transporter; cbiN (CLOHIR_01690): Additional substrate-specific component CbiN of cobalt ECF transporter; cbiQ (CLOHIR_01691): Transmembrane component CbiQ of energizing module of cobalt ECF transporter; cbiO (CLOHIR_01692): ATPase component CbiO of energizing module of cobalt ECF transporter.
